EC 2.7.13.3: histidine kinase (BRENDA) (part 10 of 16)

Protein in Sinorhizobium meliloti: fixL (P10955) [Barnett 2001, David 1988, Gong 2000, Lois 1993]; dctB (P13633) [Engelke 1989, Finan 2001, Jiang 1989, Wang 1989, Watson 1990]; chvG (P72292), cheA (Q52880), ntrB (Q52977) [Capela 2001]; chvG (P72292) [Cheng 1998, Osteras 1995]; cheA (Q52880) [Greck 1995]; ntrB (Q52977) [Szeto 1987]; studied in [Khorchid 2006, Buelow 2010]
Natural substrates and products in Sinorhizobium meliloti: FixL senses an environmental signal and transduces it to FixJ, a transcriptional activator of nif and fix genes [David 1988]; regulation of nitrogen fixation genes in Rhizobium meliloti is mediated by two proteins, FixL and FixJ, in response to oxygen availability, oxygen sensor [Lois 1993]; genes dctB and dctD form a two-component system which responds to the presence of C4-dicarboxylates to regulate expression of a transport protein encoded by dctA [Jiang 1989]; in free-living cells, the regulatory dctBD genes are absolutely required for the expression of the dctA gene [Wang 1989]; dctB-encoded protein includes a putative periplasmic N-terminal domain that senses the presence of dicarboxylates and a C-terminal cytoplasmic domain that activates the dctD-encoded protein [Watson 1990]; the ExoS-ChvI two-component regulatory system regulates succinoglycan production. ChvG is the sensor protein of the ChvG-ChvI two-component regulatory system [Cheng 1998]; ATP + a protein -> ADP + a phosphoprotein (enzyme is involved in chemotaxis) [Greck 1995, Szeto 1987]
Substrates and products in Sinorhizobium meliloti: ATP + FixJ -> ? [Buelow 2010]
Cofactors in Sinorhizobium meliloti: heme (FixL is an oxygen-binding hemoprotein, the heme domain serves as the dioxygen switch in the FixL/FixJ two-component system) [Gong 2000]
Activators (+) in Sinorhizobium meliloti: FixT (stimulates FixL-mediated dephosphorylation of FixJ) [Buelow 2010]
Inhibitors (-) in Sinorhizobium meliloti: FixT [Buelow 2010]
Function in Sinorhizobium meliloti: physiological function (FixL utilizes a heme bound to an N-terminal PAS domain to detect the amount of oxygen present in the cytoplasm through direct binding) [Buelow 2010]
Localisation in Sinorhizobium meliloti: membrane (FixL has features of a transmembrane protein) [David 1988]; membrane (FixL is a membrane protein containing four possible transmembrane segments) [Lois 1993]; membrane (dctB-encoded protein includes a putative periplasmic N-terminal domain that senses the presence of dicarboxylates and a C-terminal cytoplasmic domain that activates the dctD-encoded protein) [Watson 1990]; membrane (FixL contains four transmembrane segments) [Khorchid 2006]
Post-translational modification in Sinorhizobium meliloti: phosphoprotein [Buelow 2010]
Names used in Sinorhizobium meliloti: sensor protein fixL [Barnett 2001, David 1988, Gong 2000, Lois 1993]; C4-dicarboxylate transport sensor protein dctB [Engelke 1989, Finan 2001, Jiang 1989, Wang 1989, Watson 1990]; chemotaxis protein cheA [Capela 2001, Greck 1995]; nitrogen regulation protein ntrB [Capela 2001, Szeto 1987]; sensor protein chvG (histidine kinase sensory protein) [Capela 2001, Cheng 1998, Osteras 1995]; FixL [Khorchid 2006, Buelow 2010]; histidine kinase [Khorchid 2006]

Protein in Streptomyces reticuli: gene senS [Bogel 2008]
Natural substrates and products in Streptomyces reticuli: the SenS/SenR system of Streptomyces reticuli regulates the expression of the redox regulator FurS, the catalase-peroxidase CpeB and the heme-binding protein HbpS. SenS/SenR also participates in sensing redox changes, mediated by HbpS. The heme-binding protein HbpS regulates the activity of the Streptomyces reticuli iron-sensing histidine kinase SenS in a redox-dependent manner, presence of SenS/SenR leads to the synthesis of extracellular redox active proteins, overview [Bogel 2008]
Substrates and products in Streptomyces reticuli: ATP + protein L-histidine -> ADP + protein N-phospho-L-histidine [Bogel 2008]; SenS performs autophosphorylation. HbpS/SenS interaction analysis, overview [Bogel 2008]
Cofactors in Streptomyces reticuli: ATP [Bogel 2008]
Metals and ions in Streptomyces reticuli: Fe2+ (the presence of iron ions alone or in combination with H2O2 or dithiothreitol leads to significantly increased phosphorylation levels of SenS. 0.005 mM Fe2+ is able to enhance the phosphorylation level of SenS by a factor of 10 relative to the basal level, a combination of FeCl2 and H2O2 increases autophosphorylation activity by a factor of 20) [Bogel 2008]; Fe3+ (0.005 mM Fe3+ is able to enhance the phosphorylation level of SenS by a factor of 10 relative to the basal level) [Bogel 2008]; FeCl2 (enhances SenS autokinase activity in presence of HbpS, the activation is unaffected by DTT, but is enhanced by H2O2) [Bogel 2008]; FeCl3 (enhances SenS autokinase activity strongly in presence of HbpS, H2O2 and DTT inhibit the activation) [Bogel 2008]; Mg2+ [Bogel 2008]; the autokinase activity of SenS is not affeted by Zn2+, H2O2, and DTT [Bogel 2008]; the combination of 5 mM dithiothreitol and 0.005 mM FeCl2, or 5 mM dithiothreitol and 0.005 mM FeCl3, or 0.005 mM FeCl3 and 5 mM H2O2 has no effect on phosphorylation level of SenS, H2O2 prevents the activation by Fe3+ [Bogel 2008]; ZnCl2 is not able to change the autokinase activity of SenS [Bogel 2008]
Activators (+) in Streptomyces reticuli: heme-binding protein HbpS (inhibits autophosphorylation activity of the enzyme in absence of redox reagents and hemin, but activates slightly in presence of hemin and strongly in presence of FeCl2 and FeCl3, DTT increases the activation with FeCl2, but inhibits activation with FeCl3, while H2O2 strongly increases the activation by FeCl2 and completely inhibits activation with FeCl3, overview) [Bogel 2008]; hemin (activates slightly in presence of HbpS) [Bogel 2008]; hemin-treated HbpS enhances SenS autophosphorylation by 30fold under redox conditions using either H2O2 or dithiothreitol [Bogel 2008]
Inhibitors (-) in Streptomyces reticuli: HbpS (heme-free HbpS represses the autokinase activity of SenS) [Bogel 2008]; heme-binding protein HbpS (inhibits autophosphorylation activity of the enzyme in absence of redox reagents and hemin, but activates slightly in presence of hemin and strongly in presence of FeCl2 and FeCl3, DTT increases the activation with FeCl2, but inhibits activation with FeCl3, while H2O2 strongly increases the activation by FeCl2 and completely inhibits activation with FeCl3, overview) [Bogel 2008]
Specific activity in Streptomyces reticuli: activities of wild-type and truncated mutant SenS under different conditions, overview [Bogel 2008]
Localisation in Streptomyces reticuli: membrane [Bogel 2008]
Post-translational modification in Streptomyces reticuli: phosphoprotein [Bogel 2008]; phosphoprotein (SenS performs autophosphorylation) [Bogel 2008]
Variants in Streptomyces reticuli: construction of a senS disruption and a truncated mutant [Bogel 2008]
pH optimum in Streptomyces reticuli: 7.5 (assay at) [Bogel 2008]
Temperature optimum in Streptomyces reticuli: 30 °C (assay at) [Bogel 2008]
Cloning in Streptomyces reticuli: expressed in Escherichia coli BL21(DE3) cells [Bogel 2008]; gene senS, expression of His-tagged enzyme in Escherichia coli strain BL21(DE3), subcloning in Escherichia coli strain XL-1 Blue [Bogel 2008]
Purification in Streptomyces reticuli: Ni2+-NTA column chromatography, gel filtration [Bogel 2008]; recombinant His-tagged enzyme from Escherichia coli strain BL21(DE3) by nickel affinity chromatography [Bogel 2008]
Names used in Streptomyces reticuli: iron-sensing histidine kinase [Bogel 2008]; SenS [Bogel 2008]

Protein in Streptococcus mutans: covS (Q8DT64) [Wang 2013a]
Natural substrates and products in Streptococcus mutans: ATP + protein L-histidine -> ADP + protein N-phospho-L-histidine [Wang 2013a]; ATP + VicR L-histidine -> ADP + VicR N-phospho-L-histidine [Wang 2013a]
Substrates and products in Streptococcus mutans: VicK performs autophosphorylation for self-activation. VicK can also act as a phosphatase dephosphorylating phosphorylated VicR [Wang 2013a]
Cofactors in Streptococcus mutans: ATP [Wang 2013a]
Metals and ions in Streptococcus mutans: Mg2+ (required) [Wang 2013a]
Activators (+) in Streptococcus mutans: a sequential kinase activation model may involve helical bending of the DHp domain and repositioning of the CA domains. Model of VicK autokinase activation, overview [Wang 2013a]
Function in Streptococcus mutans: malfunction (mutations in the DHp domain affect kinase activity) [Wang 2013a]; the VicK kinase activates itself by helical bending of the DHp domain and coordinated swinging around of the catalytic and ATP binding domain to engage with the target histidine. Modelling of the active state structure of the catalytic ATP-binding domain and positioning of inactive domain. Structure-function analysis of the enzyme domains, detailed overview. Transient formation of the active site [Wang 2013a]; physiological function (one of the main components of two-component systems, TCSs, is a sensor histidine kinase, which relays extracellular signals to intracellular pathways. VicK is an important sensor histidine kinase in the tooth decay pathogen Streptomyces mutans) [Wang 2013a]
Post-translational modification in Streptococcus mutans: phosphoprotein (model of VicK autokinase activation, overview) [Wang 2013a]
Variants in Streptococcus mutans: D326A/N337A (site-directed mutagenesis, the mutant is inactive in autophosphorylation) [Wang 2013a]; D326A/Q330A (site-directed mutagenesis, the mutant shows highly reduced autophosphorylation activity compared to the wild-type enzyme) [Wang 2013a]; F383A/R385A (site-directed mutagenesis, the mutant shows highly reduced autophosphorylation activity compared to the wild-type enzyme) [Wang 2013a]; N334A/N337A (site-directed mutagenesis, the mutant is nearly as active as the wild-type enzyme in autophosphorylation) [Wang 2013a]; P222A (site-directed mutagenesis, the mutation eliminates the phosphatase activity of the enzyme) [Wang 2013a]; P222G (site-directed mutagenesis, the mutant shows phosphatase activity similar to the wild-type enzyme) [Wang 2013a]; Q297A/I298A (site-directed mutagenesis, the mutant is nearly as active as the wild-type enzyme in autophosphorylation) [Wang 2013a]; R294A (site-directed mutagenesis, the mutant is nearly as active as the wild-type enzyme in autophosphorylation) [Wang 2013a]; R382A/R385A (site-directed mutagenesis, the mutant is inactive in autophosphorylation) [Wang 2013a]; R382A/R385A (site-directed mutagenesis, the mutant shows highly reduced autophosphorylation activity compared to the wild-type enzyme) [Wang 2013a]; T221A (site-directed mutagenesis, the mutation eliminates the phosphatase activity but does not affect the autokinase activity of the enzyme) [Wang 2013a]
Subunits in Streptococcus mutans: dimer (the dimeric VicK protein has a rod-shaped structure with the domains linearly connected like beads on a string) [Wang 2013a]; enzyme VicK is composed of several domains (HAMP, PAS, DHp, and catalytic and ATP binding domain [CA]) in addition to a short transmembrane domain. Domain structure-function relationship and analysis, overview. The overall structure of VicK comprises a dimer in the shape of a long slim rod [Wang 2013a]
pH optimum in Streptococcus mutans: 7.4 (assay at) [Wang 2013a]
Temperature optimum in Streptococcus mutans: 37 °C (assay at) [Wang 2013a]
Crystal structure in Streptococcus mutans: complete cytoplasmic region of enzyme VicK, X-ray diffraction structure determination and analysis [Wang 2013a]
Names used in Streptococcus mutans: sensor histidine kinase [Wang 2013a]; VicK [Wang 2013a]

Protein in Corynebacterium glutamicum: strain ATCC 13032 [Moeker 2007]
Substrates and products in Corynebacterium glutamicum: autophosphorylation of MtrB-Strep in proteoliposomes in the presence of ATP [Moeker 2007]
Activators (+) in Corynebacterium glutamicum: alanine (stimulates, stimulation pattern of MtrA is similar to that of MtrB) [Moeker 2007]; betaine (stimulates, stimulation pattern of MtrA is similar to that of MtrB) [Moeker 2007]; fructose (stimulates, stimulation pattern of MtrA is similar to that of MtrB) [Moeker 2007]; glucose (stimulates, stimulation pattern of MtrA is similar to that of MtrB) [Moeker 2007]; glutamate (stimulates, stimulation pattern of MtrA is similar to that of MtrB) [Moeker 2007]; L-glutamate (stimulates, more efficient stimulation of MtrB than MtrA) [Moeker 2007]; lysine (stimulates, stimulation pattern of MtrA is similar to that of MtrB) [Moeker 2007]; maltoheptaose (stimulates, stimulation pattern of MtrA is similar to that of MtrB) [Moeker 2007]; maltose (stimulates, stimulation pattern of MtrA is similar to that of MtrB) [Moeker 2007]; maltotriose (stimulates, stimulation pattern of MtrA is similar to that of MtrB) [Moeker 2007]; liposome shrinkage is not necessary for MtrB activation, MtrB is activated upon the addition of various chemical compounds, like sugars, amino acids, and polyethylene glycols, these may act via a change of the hydration state of the protein shifting MtrB into the active state, for activation it is essential that solutes are added at the same side as the cytoplasmic domains of the kinase are located [Moeker 2007]; NaCl (provides minor activation) [Moeker 2007]; proline (stimulates, stimulation pattern of MtrA is similar to that of MtrB) [Moeker 2007]; sucrose (stimulates, stimulation pattern of MtrA is similar to that of MtrB) [Moeker 2007]; trehalose (stimulates, stimulation pattern of MtrA is similar to that of MtrB) [Moeker 2007]
Localisation in Corynebacterium glutamicum: membrane [Moeker 2007]
Variants in Corynebacterium glutamicum: in the deltamtrAB mutant, the expression of carrier genes is abolished (betP) or markedly reduced, MtrB mutants in which either the large periplasmic loop or the HAMP domain is deleted, are regulated similar to wild-type MtrB [Moeker 2007]
Subunits in Corynebacterium glutamicum: x * 54000, SDS-PAGE of MtrB [Moeker 2007]
Molecular weight in Corynebacterium glutamicum: 54000 Da (x * 54000, SDS-PAGE of MtrB) [Moeker 2007]
Storage in Corynebacterium glutamicum: -80°C, 50 mM Tris/HCl buffer, pH 8.0, 500 mM NaCl, 10% glycerol, 10 mM beta-mercaptoethanol [Moeker 2007]
Cloning in Corynebacterium glutamicum: Escherichia coli BL21(DE3) cells transformed with different pASK-IBA7-mtrB strep derivatives [Moeker 2007]
Purification in Corynebacterium glutamicum: by gel filtration [Moeker 2007]
Application in Corynebacterium glutamicum: MtrB belongs to a class of histidine protein kinases that sense environmental changes at cytoplasmatic protein domains independently of the periplasmic loop and the cytoplasmic HAMP domain [Moeker 2007]
Names used in Corynebacterium glutamicum: histidine protein kinase [Moeker 2007]; MtrA [Moeker 2007]; MtrB [Moeker 2007]

Protein in Mycobacterium tuberculosis: senX3 (P9WGK5) [Supply 1997]; mtrB (P9WGK9) [Via 1996]; senX3 (P9WGK5), mtrB (P9WGK9), kdpD (P9WGL3) [Cole 1998]; studied in [Shrivastava 2007a, Shrivastava 2007b]; dosT (P9WGK1) [Podust 2008]
Substrates and products in Mycobacterium tuberculosis: ATP + histidine kinase HK2 -> ADP + histidine kinase HK2 N-phospho-L-histidine [Shrivastava 2007a]; neither HK1 nor HK2 is able to autophosphorylate itself, HK1 is an ATP binding protein, acts as a functional kinase and phosphorylates HK2 by interacting with it, transfer of a phosphoryl group from HK2 to the response regulator TcrA [Shrivastava 2007a]
Metals and ions in Mycobacterium tuberculosis: Mg2+ (required for HK1 activity) [Shrivastava 2007a]
Inhibitors (-) in Mycobacterium tuberculosis: thermal transition of HK1 is a two-state process and that of HK2 is a three-state process. Urea denaturation of HK1 and HK2 is a three-state and two-state process, respectively [Shrivastava 2007b]
KM in Mycobacterium tuberculosis: 5.75 mM for ATP (HK1) [Shrivastava 2007a]
Thermal stability in Mycobacterium tuberculosis: 40 °C (HK2 is stable up to 40°C and reaches an intermediate state at 60°C. On raising the temperature to 100°C, the second stage of denaturation is observed) [Shrivastava 2007b]; 60 °C (HK1 relatively stable up to 60°C, gets completely denatured at 90°C) [Shrivastava 2007b]
Crystal structure in Mycobacterium tuberculosis: hanging drop vapor diffusion method [Podust 2008]
Cloning in Mycobacterium tuberculosis: into pQE30 and overexpressed in Escherichia coli M15 [Shrivastava 2007b]; the sensing GAF domain of DosT is expressed in Escherichia coli BL21gold DE3 cells [Podust 2008]
Purification in Mycobacterium tuberculosis: by Ni-NTA affinity column, HK1 purified to homogeneity [Shrivastava 2007a]; by Ni-NTA column and gel filtration [Shrivastava 2007b]; HisTrap HP column chromatography [Podust 2008]
Application in Mycobacterium tuberculosis: great effect of temperature on the dynamics of the HAMP linker domain, which is a key feature in signal transduction [Shrivastava 2007b]
Names used in Mycobacterium tuberculosis: sensor-like histidine kinase senX3 [Supply 1997, Cole 1998]; sensor histidine kinase mtrB [Via 1996, Cole 1998]; sensor protein kdpD [Cole 1998]; histidine kinase [Shrivastava 2007a, Shrivastava 2007b]; HK1 [Shrivastava 2007a, Shrivastava 2007b]; HK2 [Shrivastava 2007a, Shrivastava 2007b]; DosT [Podust 2008]

Protein in Synechocystis sp. PCC 6803: hik2 (P73276) [Ibrahim 2016, Ibrahim 2018]
Natural substrates and products in Synechocystis sp. PCC 6803: ATP + protein L-histidine -> ADP + protein N-phospho-L-histidine [Ibrahim 2016]; interaction of Hik2 with Rre1 and RppA, usage of recombinant N-terminally MBP-tagged proteins purified from Escherichia coli expression host [Ibrahim 2016]
Substrates and products in Synechocystis sp. PCC 6803: during autophosphorylation, histidine kinases catalyze transfer of only the gamma-phosphate from an ATP molecule to their conserved histidine residue [Ibrahim 2016]
Cofactors in Synechocystis sp. PCC 6803: ATP (the ATP-binding domain of histidine kinases contains conserved motifs essential for autokinase activity. These include G1 and G2 boxes, which have the characteristic glycine signatures DxGxG and GxGxG, respectively) [Ibrahim 2016]
Inhibitors (-) in Synechocystis sp. PCC 6803: upon salt and/or hyperosmotic signal, the activity of Hik2 is inhibited. KCl does not inhibit the autophosphorylation activity of Hik2 [Ibrahim 2016]; Na+ (strongly inhibits the autophosphorylation activity of Hik2. 0.5 M NaCl reduces the organism's growth rate by 50%) [Ibrahim 2016]; NaCl (increased NaCl concentrations convert the active hexamer into an inactive tetramer. The action of NaCl appears to be confined to the Hik2 kinase domain) [Ibrahim 2018]
Function in Synechocystis sp. PCC 6803: metabolism (proposed signal transduction pathway for the Hik2-based two-component system in cyanobacteria, overview) [Ibrahim 2016]; physiological function (Hik2 is the cytoplasmic homologue of chloroplast sensor kinase (CSK), a protein involved in redox regulation of chloroplast gene expression during changes in light quality in plants and algae. Hik2 is the sensor that acts on Rre1 and RppA transcription factors to regulate photosynthesis genes as part of the mechanism of photosystem stoichiometry adjustment in cyanobacteria. Signaling mechanism of Hik2 and its phosphotransferase activity, overview. Hik2-based signaling pathway integrates acclimatory responses to light and salt stresses in cyanobacteria) [Ibrahim 2016]; metabolism (the functional form of Hik2 is a higher-order oligomer such as a hexamer or octamer. The monomer, tetramer and hexamer forms of Hik2 are autokinase-active. Increased NaCl concentrations convert the active hexamer into an inactive tetramer. The action of NaCl appears to be confined to the Hik2 kinase domain) [Ibrahim 2018]
Localisation in Synechocystis sp. PCC 6803: cytoplasm [Ibrahim 2016]
Post-translational modification in Synechocystis sp. PCC 6803: phosphoprotein (Hik2 undergoes autophosphorylation on a conserved histidine residue, at pH 7.5 and 22°C, and becomes rapidly dephosphorylated by the action of response regulators Rre1 and RppA (regulator of phycobilisome association), at pH 7.5 and 30°C. The autophosphorylation of Hik2 is specifically inhibited by sodium ions) [Ibrahim 2016]
Subunits in Synechocystis sp. PCC 6803: monomer (and tetramer and oligomer, 1 * 48500, calculated from sequence, 1 * 50000, SDS-PAGE.The functional form of Hik2 is a higher-order oligomer such as a hexamer or octamer) [Ibrahim 2018]; oligomer (and tetramer and monomer, x * 48500, calculated from sequence, x * 50000, SDS-PAGE.The functional form of Hik2 is a higher-order oligomer such as a hexamer or octamer) [Ibrahim 2018]; tetramer (and monomer and oligomer, 4 * 48500, calculated from sequence, 4 * 50000, SDS-PAGE.The functional form of Hik2 is a higher-order oligomer such as a hexamer or octamer) [Ibrahim 2018]
Molecular weight in Synechocystis sp. PCC 6803: 50000 Da (PAGE) [Ibrahim 2018]; 190000 Da (and 250000, PAGE, after chemical cross-linking) [Ibrahim 2018]; 250000 Da (and 190000, PAGE, after chemical cross-linking) [Ibrahim 2018]
Cloning in Synechocystis sp. PCC 6803: gene slr1147, recombinant expression of C-terminally poly-His-tagged full-length enzyme in Escherichia coli strain BL21(DE3) [Ibrahim 2016]; expression in Escherichia coli [Ibrahim 2018]
Purification in Synechocystis sp. PCC 6803: recombinant C-terminally poly-His-tagged enzyme from Escherichia coli strain BL21(DE3) by nickel affinity chromatography and desalting gel filtration. Overexpression of te GST-tagged enzyme in a bait and prey two hybrid system in Saccharomyces cerevisiae [Ibrahim 2016]
Names used in Synechocystis sp. PCC 6803: Hik2 [Ibrahim 2016]; histidine kinase [Ibrahim 2016]; sensory transduction histidine kinase (UniProt) [Ibrahim 2016]; slr1147 [Ibrahim 2016, Ibrahim 2018]

Protein in Streptococcus mutans serotype c: covS (Q8DT64) [Wang 2013a]
Function in Streptococcus mutans serotype c: conserved proline-222, which is adjacent to the phosphoryl acceptor histidine, contributes to helical bending, which is essential for the autokinase and phosphatase activities. The proline is essential for phosphatase activity. The C-terminal ends of the VicK dimer harbor two monomeric catalytic domains. The enzyme architecture with a signal transducer and sensor domain suggests a model where DHp helical bending and a CA swing movement are likely coordinated for autokinase activation, structure-function analysis, overview [Wang 2013a]
Localisation in Streptococcus mutans serotype c: plasma membrane (VicK has one transmembrane domain, amino acids 9-30, that anchors itself to the cytoplasmic membrane) [Wang 2013a]
Variants in Streptococcus mutans serotype c: D326A/N337A (site-directed mutagenesis, the mutation abolishes VicK autokinase activity) [Wang 2013a]; D326A/Q330A (site-directed mutagenesis, the mutation highly suppresses VicK autokinase activity) [Wang 2013a]; F383A/R385A (site-directed mutagenesis, the mutation highly suppresses VicK autokinase activity) [Wang 2013a]; I403S (site-directed mutagenesis, the mutation does not significantly affect VicK autokinase activity) [Wang 2013a]; I403W (site-directed mutagenesis, the mutation does not significantly affect VicK autokinase activity but dramatically increases autokinase activity in HK853) [Wang 2013a]; K341A/Y342A (site-directed mutagenesis, the mutation negatively affects autokinase activity) [Wang 2013a]; deletion of the first G loop (del392-395, RAQG) negatively affects autokinase activity [Wang 2013a]; N334A/N337A (site-directed mutagenesis, the mutation only slightly affects the autokinase activity of the enzyme compared to the wild-type) [Wang 2013a]; P222A (site-directed mutagenesis, the mutant abolishes enzyme VicK's phosphatase activity) [Wang 2013a]; P222G (site-directed mutagenesis, the mutant retains full autokinase activity when compared to wild-type, but the mutation abolishes the VicK phosphatase activity) [Wang 2013a]; Q297A/I298A (site-directed mutagenesis, the mutation only slightly affects the autokinase activity of the enzyme compared to the wild-type) [Wang 2013a]; R294A (site-directed mutagenesis, the mutation only slightly affects the autokinase activity of the enzyme compared to the wild-type) [Wang 2013a]; R382A/R385A (site-directed mutagenesis, the mutation abolishes VicK autokinase activity) [Wang 2013a]; R382A/R385A (site-directed mutagenesis, the mutation highly suppresses VicK autokinase activity) [Wang 2013a]; T221A (site-directed mutagenesis, the mutant retains full autokinase activity but the enzyme VicK's phosphatase activity is abolished) [Wang 2013a]; T221A/P222A/P222G/V212A/V215A/S213A/S216A (site-directed mutagenesis, the mutation only slightly reduces autokinase activity, while it abolishes the VicK phosphatase activity) [Wang 2013a]; V212A/V215A/S213A/S216A (site-directed mutagenesis, the mutation only slightly reduces autokinase activity, while it abolishes the VicK phosphatase activity) [Wang 2013a]
Subunits in Streptococcus mutans serotype c: dimer (the holoenzyme exists as a stable dimer in solution. The overall structure of VicK is a long-rod dimer that anchors four connected domains: HAMP, Per-ARNT-SIM (PAS), DHp, and catalytic and ATP binding domain (CA). The HAMP, a signal transducer, and the PAS domain, major sensor, adopt canonical folds with dyad symmetry. In contrast, the dimer of the DHp and CA domains is asymmetric because of different helical bends in the DHp domain and spatial positions of the CA domains. A conserved proline, which is adjacent to the phosphoryl acceptor histidine, contributes to helical bending, which is essential for the autokinase and phosphatase activities. Following the transmembrane domain, the HAMP signal transducer domain and PAS sensor domain are directly connected to the catalytic domain through a DHp domain, a dimerization and histidine phosphorylation domain. Structure of the HAMP domain (aa 36-86), located at the uppermost position within the N-terminal region of the VicK structure, overview) [Wang 2013a]
Molecular weight in Streptococcus mutans serotype c: 103200 Da (holoenzyme, static light scattering) [Wang 2013a]
Crystal structure in Streptococcus mutans serotype c: purified full-length enzyme, X-ray diffraction structure determination and analysis at 3 A resolution, modeling [Wang 2013a]
Names used in Streptococcus mutans serotype c: CovS (UniProt) [Wang 2013a]; VicK [Wang 2013a]; VicK-like protein (UniProt) [Wang 2013a]

References:
[Supply 1997] Supply, P.; Magdalena, J.; Himpens, S.; Locht, C. Identification of novel intergenic repetitive units in a mycobacterial two-component system operon (1997), Mol. Microbiol., 26, 991-1003.
[Barnett 2001] Barnett, M.J.; Fisher, R.F.; Jones, T.; et al. Nucleotide sequence and predicted functions of the entire Sinorhizobium meliloti pSymA megaplasmid (2001), Proc. Natl. Acad. Sci. USA, 98, 9883-9888.
[David 1988] David, M.; Daveran, M.L.; Batut, J.; Dedieu, A.; Domergue, O.; Ghai, J.; Hertig, C.; Boistard, P.; Kahn, D. Cascade regulation of nif gene expression in Rhizobium meliloti (1988), Cell, 54, 671-683.
[Gong 2000] Gong, W.; Hao, B.; Chan, M.K. New mechanistic insights from structural studies of the oxygen-sensing domain of Bradyrhizobium japonicum FixL (2000), Biochemistry, 39, 3955-3962.
[Lois 1993] Lois, A.F.; Ditta, G.S.; Helinski, D.R. The oxygen sensor FixL of Rhizobium meliloti is a membrane protein containing four possible transmembrane segments (1993), J. Bacteriol., 175, 1103-1109.
[Engelke 1989] Engelke, T.; Jording, D.; Kapp, D.; Puhler, A. Identification and sequence analysis of the Rhizobium meliloti dctA gene encoding the C4-dicarboxylate carrier (1989), J. Bacteriol., 171, 5551-5560.
[Finan 2001] Finan, T.M.; Weidner, S.; Wong, K.; Buhrmester, J.; et al. The complete sequence of the 1,683-kb pSymB megaplasmid from the N2-fixing endosymbiont Sinorhizobium meliloti (2001), Proc. Natl. Acad. Sci. USA, 98, 9889-9894.
[Jiang 1989] Jiang, J.; Gu, B.H.; Albright, L.M.; Nixon, B.T. Conservation between coding and regulatory elements of Rhizobium meliloti and Rhizobium leguminosarum dct genes (1989), J. Bacteriol., 171, 5244-5253.
[Wang 1989] Wang, Y.P.; Birkenhead, K.; Boesten, B.; Manian, S.; O'Gara, F. Genetic analysis and regulation of the Rhizobium meliloti genes controlling C4-dicarboxylic acid transport (1989), Gene, 85, 135-144.
[Watson 1990] Watson, R.J. Analysis of the C4-dicarboxylate transport genes of Rhizobium meliloti: nucleotide sequence and deduced products of dctA, dctB, and dctD (1990), Mol. Plant Microbe Interact., 3, 174-181.
[Capela 2001] Capela, D.; Barloy-Hubler, F.; Gouzy, J.; et al. Analysis of the chromosome sequence of the legume symbiont Sinorhizobium meliloti strain 1021 (2001), Proc. Natl. Acad. Sci. USA, 98, 9877-9882.
[Cheng 1998] Cheng, H.P.; Walker, G.C. Succinoglycan production by Rhizobium meliloti is regulated through the ExoS-ChvI two-component regulatory system (1998), J. Bacteriol., 180, 20-26.
[Osteras 1995] Osteras, M.; Stanley, J.; Finan, T.M. Identification of Rhizobium-specific intergenic mosaic elements within an essential two-component regulatory system of Rhizobium species (1995), J. Bacteriol., 177, 5485-5494.
[Via 1996] Via, L.E.; Curcic, R.; Mudd, M.H.; Dhandayuthapani, S.; Ulmer, R.J.; Deretic, V. Elements of signal transduction in Mycobacterium tuberculosis: in vitro phosphorylation and in vivo expression of the response regulator MtrA (1996), J. Bacteriol., 178, 3314-3321.
[Greck 1995] Greck, M.; Platzer, J.; Sourjik, V.; Schmitt, R. Analysis of a chemotaxis operon in Rhizobium meliloti (1995), Mol. Microbiol., 15, 989-1000.
[Szeto 1987] Szeto, W.W.; Nixon, B.T.; Ronson, C.W.; Ausubel, F.M. Identification and characterization of the Rhizobium meliloti ntrC gene: R. meliloti has separate regulatory pathways for activation of nitrogen fixation genes in free-living and symbiotic cells (1987), J. Bacteriol., 169, 1423-1432.
[Cole 1998] Cole, S.T.; Brosch, R.; Parkhill, J.; Garnier, T.; et al. Deciphering the biology of Mycobacterium tuberculosis from the complete genome sequence (1998), Nature, 393, 537-544.
[Shrivastava 2007a] Shrivastava, R.; Ghosh, A.K.; Das, A.K. Probing the nucleotide binding and phosphorylation by the histidine kinase of a novel three-protein two-component system from Mycobacterium tuberculosis (2007), FEBS Lett., 581, 1903-1909.
[Khorchid 2006] Khorchid, A.; Ikura, M. Bacterial histidine kinase as signal sensor and transducer (2006), Int. J. Biochem. Cell Biol., 38, 307-312.
[Shrivastava 2007b] Shrivastava, R.; Das, A.K. Temperature and urea induced conformational changes of the histidine kinases from Mycobacterium tuberculosis (2007), Int. J. Biol. Macromol., 41, 154-161.
[Moeker 2007] Moeker, N.; Reihlen, P.; Kraemer, R.; Morbach, S. Osmosensing properties of the histidine protein kinase MtrB from Corynebacterium glutamicum (2007), J. Biol. Chem., 282, 27666-27677.
[Bogel 2008] Bogel, G.; Schrempf, H.; Ortiz de Orue Lucana, D. The heme-binding protein HbpS regulates the activity of the Streptomyces reticuli iron-sensing histidine kinase SenS in a redox-dependent manner (2008), Amino Acids, 37, 681-691.
[Podust 2008] Podust, L.M.; Ioanoviciu, A.; Ortiz de Montellano, P.R. 2.3 A X-ray structure of the heme-bound GAF domain of sensory histidine kinase DosT of Mycobacterium tuberculosis (2008), Biochemistry, 47, 12523-12531.
[Buelow 2010] Buelow, D.R.; Raivio, T.L. Three (and more) component regulatory systems - auxiliary regulators of bacterial histidine kinases (2010), Mol. Microbiol., 75, 547-566.
[Ibrahim 2016] Ibrahim, I.M.; Puthiyaveetil, S.; Allen, J.F. A two-component regulatory system in transcriptional control of photosystem stoichiometry: redox-dependent and sodium ion-dependent phosphoryl transfer from cyanobacterial histidine kinase Hik2 to response regulators Rre1 and RppA (2016), Front. Plant Sci., 7, 137.
[Wang 2013a] Wang, C.; Sang, J.; Wang, J.; Su, M.; Downey, J.S.; Wu, Q.; Wang, S.; Cai, Y.; Xu, X.; Wu, J.; Senadheera, D.B.; Cvitkovitch, D.G.; Chen, L.; Goodman, S.D.; Han, A. Mechanistic insights revealed by the crystal structure of a histidine kinase with signal transducer and sensor domains (2013), PLoS Biol., 11, e1001493.
[Ibrahim 2018] Ibrahim, I.M.; Wang, L.; Puthiyaveetil, S.; Krauss, N.; Nield, J.; Allen, J.F. Oligomeric states in sodium ion-dependent regulation of cyanobacterial histidine kinase-2 (2018), Protoplasma, 255, 937-952 .